Overview of the cap-dependent translation initiation
40 Years of Research Put p53 in Translation. Virginie Marcel, et al. Cancers (Basel). 2018 May;10(5):152. PMC5977125, Figure 1

Overview of the cap-dependent translation initiation. Cap-dependent translation initiation can be divided in four main steps: (1) 43S-PIC formation, (2) 48S-PIC assembly, (3) start codon recognition and (4) formation of the 80S mature ribosome. The Met-tRNAi-bound to eIF2 and several eIFs (1, 1A, 3 and 5) are recruited to the 40S small sub-unit ribosome to form the 43S-PIC (1). The 43S-PIC is recruited to the cap of the mRNA through the interaction with the eIF4F complex in order to form the 48S-PIC (2). The eIF4F complex is composed of three proteins: the cap-binding protein eIF4E, the RNA helicase eiF4A and the scaffolding protein eiF4G that allows 43S-PIC binding to the mRNA cap through eIF3. Formation of eIF4F complex is mainly regulated by mTOR signaling pathway, mTOR phosphorylating the translation repressor 4E-BP1 that inhibits eIF4F complex formation through the binding of eIF4E. Moreover, a «closed loop» structure of the mRNA is formed through the interaction of the PABP to the mRNA poly (A) tail to increase translation initiation efficiency by favoring the binding of eIF4E to the cap. Then, the 48S-PIC scans through the mRNA 5′UTR until the start codon (3). The start codon is recognized by the Met-tRNAi that induce the hydrolysis of eIF2-GTP bound and release of eiF2-GDP and the other eIFs (1, 3, 5 and eIF4F). The large subunit 60S of the ribosome will then join the 40S ribosome to form the 80S ribosome and start translation (4). (AAAAA)n: poly (A) tail; CDS: mRNA coding sequence; eIF: eukaryotic initiation factor; Met-tRNAi: initiator-methionyl non-coding transfer RNA; PABP: poly (A) binding protein; PIC: pre-initiation complex; 4E-BP: 4E-binding protein. Figure adapted from [].

Possible Homo sapiens genes, matched automatically to the figure's text: ELF3, ELF5, EIF5, ELF1, EIF1, ELF2, MTOR, EIF4E
